Reaction: diphosphate (MNXM11) + a [protein]-O-(5'-adenylyl)-L-serine (MNXM1563080) = ATP (MNXM3) + a [protein]-L-serine (MNXM728742)
Mass and charge balanced.
Compounds:
- diphosphate (MNXM11; chebi:33019), HO7P2, charge -3, SMILES [H]OP(=O)([O-])OP(=O)([O-])[O-]
- a [protein]-O-(5'-adenylyl)-L-serine (MNXM1563080; metacycM:Protein-serine-adenylate), C13H16N6O8P*2, charge -1, SMILES [*]N[C@@H](COP(=O)([O-])OC[C@H]1O[C@@H](N2C=NC3=C(N)N=CN=C32)[C@H](O)[C@@H]1O)C([*])=O
- ATP (MNXM3; chebi:30616), C10H12N5O13P3, charge -4, SMILES NC1=NC=NC2=C1N=CN2[C@@H]1O[C@H](COP(=O)([O-])OP(=O)([O-])OP(=O)([O-])[O-])[C@@H](O)[C@H]1O
- a [protein]-L-serine (MNXM728742; metacycM:Protein-L-serines), C3H5NO2*2, charge 0, SMILES [*]N[C@@H](CO)C([*])=O

The same reaction in each source database:
- MetaCyc: a [protein]-L-serine + ATP => a [protein]-O-(5'-adenylyl)-L-serine + diphosphate

Names: protein adenylyltransferase
EC numbers: 2.7.7.108 (protein adenylyltransferase)
Source identifiers: MetaCyc RXN-23254
MetaNetX MNXR199921
